Taurochenodeoxycholic Acid
Tetraodon, Comparative Toxicogenomics Database, MeSH D013655

Interactions in context:
- Taurochenodeoxycholic Acid binds to and results in increased activity of NR1H4 protein (PMID 21291553)
- Taurochenodeoxycholic Acid binds to and results in increased activity of NR1I2 protein (PMID 21291553)
